Pathway figure: Sonic Hedgehog (SHH)/Patched (PTCH1) and WNT signaling pathways
Paper: Targeting mTOR as a Therapeutic Approach in Medulloblastoma. Juncal Aldaregia, et al. Int J Mol Sci. 2018 Jul;19(7):1838. PMC6073374, F2
Automatic matches of the figure's words to Homo sapiens gene names (unchecked): SHH, PTCH1, SMO, GSK3B, APC, CTNNB1, GLI1, GLI2, GLI3

Caption: The Sonic Hedgehog (SHH)/Patched (PTCH1) and WNT signaling pathways. (A) The SHH ligand inactivates the PTCH1 receptor allowing Smoothened (SMO) to become active. Red cross represents the release of the inhibition exerted by PTCH1 on SMO when SHH is present. The SMO activates the GLI proteins, a family of transcription factors that turn on the expression of different target genes, giving raise to cell proliferation and tumorigenesis (activation of the pathway represented with black arrows). (B) The binding of WNT to the Frizzled receptor activates a cascade of downstream events, resulting in the inactivation of the β-catenin destruction complex. The red cross represent the release of the inhibition exerted by the β-catenin destruction complex on β-catenin. In consequence, β-catenin activates and promotes the transcription of genes that promote cell proliferation and tumorigenesis (represented with black arrows). Adapted from [,].
